# MRAS-PIK3CA cellular-homeostasis regulatory complex
Organism: Homo sapiens
Complex Portal accession: CPX-26695
Also called: RRAS3-PIK3CA complex; MRAS-PI3KA complex
Assembly: Heterodimer

Phosphatidylinositol 3-kinase (PI3K) activation complex which acts as a molecular switch maintaining cellular homeostasis by coordinating a broad range of essential processes, including glucose absorption, anabolic metabolism, cell growth, and survival. Once active, PIK3CA phosphorylates its substrate, PIP2 (ChEBI:18348), to generate PIP3 (ChEBI:16618), which in turn activates downstream signalling, including the AKT-mTOR pathway. This promotes cell survival by inhibiting pro-apoptotic factors, stimulate cell growth and proliferation through mTORC1 activation, and regulates metabolism by enhancing glucose uptake and glycolysis. Mutations in MRAS and PIK3CA are implicated in various cancers.

Properties: In its basal state, PIK3CA exists as an autoinhibited heterodimer composed of a p85-alpha regulatory subunit and a p110-alpha catalytic subunit, in which p85-alpha suppresses the catalytic activity of p110-alpha. MRAS engages p110-alpha, recruiting PIK3CA to the plasma membrane and relieving its autoinhibition.

Gene Ontology: positive regulation of TOR signaling (GO:0032008); protein kinase activator activity (GO:0030295)

Components:
MRAS (Ras-related protein M-Ras, UniProt O14807), 1 copy
PIK3CA processed chain (Phosphatidylinositol 4,5-bisphosphate 3-kinase catalytic subunit alpha isoform, UniProt P42336-PRO_0000088785), 1 copy

Disease: Noonan syndrome 11 (NS11; [MIM:618499]): A form of Noonan syndrome, a disease characterized by short stature, facial dysmorphic features such as hypertelorism, a downward eyeslant and low-set posteriorly rotated ears, and a high incidence of congenital heart defects and hypertrophic cardiomyopathy. Other features can include a short neck with webbing or redundancy of skin, deafness, motor delay, variable intellectual deficits, multiple skeletal defects, cryptorchidism, and bleeding diathesis. Individuals with Noonan syndrome are at risk of juvenile myelomonocytic leukemia, a myeloproliferative disorder characterized by excessive production of myelomonocytic cells. NS11 inheritance is autosomal dominant.
EC: 2.7.1.153, 2.7.1.137, 2.7.11.1
Rhea reactions: RHEA:21292, RHEA:17989, RHEA:12709, RHEA:43396, RHEA:55632
Evidence: physical interaction evidence used in manual assertion (ECO:0000353); wwpdb:9B4T
References: PMID 39788953